# Thrombophilia
Organism: Homo sapiens
Source: DisGeNet, disease

Members (9):
F13A1, F2, F8, FGA, HABP2, MTHFR, SERPINA10, SERPIND1, THBD